MAPK10: innate immunity interactions
Curated in InnateDB. Organism: Homo sapiens.

- ARRB2 physically interacts with MAPK10 (physical interaction). gst pull down, fibroblast, kidney cell line, PMID 18408005; peptide array, PMID 19782076; unspecified method, PMID 19782076
- CDKN1C physically interacts with MAPK10 (physical interaction). gst pull down, PMID 12963725
- Complex of 3 interactors (physical association). gst pull down, fibroblast, kidney cell line, PMID 18408005
- GCH1 interacts with MAPK10 (physical association). coimmunoprecipitation, astrocyte, brain, PMID 19294699; affinity chromatography technology, PMID 19294699
- MAP2K4 physically interacts with MAPK10 (physical interaction). gst pull down, PMID 12788955; gst pull down, fibroblast, kidney cell line, PMID 18408005; enzymatic study, PMID 15299005; unspecified method, PMID 12788955; pull down, PMID 12788955
- MAPK10 interacts with MYT1 (physical association). anti tag coimmunoprecipitation, epithelial cell, embryonic kidney cell line, PMID 19204086
- MAPK10 interacts with RELA (physical association). coimmunoprecipitation, epithelial cell, embryonic kidney cell line, PMID 21988832; affinity chromatography technology, PMID 21988832
- MAPK10 physically interacts with ATF2 (physical interaction). gst pull down, PMID 8654373; enzymatic study, PMID 8654373; pull down, PMID 8654373
- MAPK10 physically interacts with CDKN2A (physical interaction). anti tag coimmunoprecipitation, melanoma cell line, PMID 16007099; gst pull down, PMID 16007099; pull down, PMID 16007099; two hybrid, PMID 16007099
- MAPK10 physically interacts with DUSP1 (physical interaction). anti tag coimmunoprecipitation, fibroblast, embryonic fibroblast cell line, PMID 11359773
- MAPK10 physically interacts with DUSP10 (physical interaction). anti tag coimmunoprecipitation, fibroblast, embryonic fibroblast cell line, PMID 11359773
- MAPK10 physically interacts with ELK1 (physical interaction). gst pull down, PMID 8654373; enzymatic study, PMID 8654373
- MAPK10 physically interacts with JUN (physical interaction). in-gel kinase assay, PMID 16007099; gst pull down, PMID 8654373; biochemical, PMID 1922387; affinity chromatography technology, PMID 12167088; enzymatic study, PMID 19527717; pull down, PMID 8654373; enzymatic study, PMID 8654373; enzymatic study, PMID 16007099; enzymatic study, PMID 16824735; pull down, PMID 22327296; two hybrid, PMID 21988832; unspecified method, PMID 16007099
- MAPK10 physically interacts with JUN (physical interaction; MAPK10 as enzyme, JUN as enzyme target). in-gel kinase assay, PMID 16007099; gst pull down, PMID 8654373; biochemical, PMID 1922387; affinity chromatography technology, PMID 12167088; enzymatic study, PMID 19527717; pull down, PMID 8654373; enzymatic study, PMID 8654373; enzymatic study, PMID 16007099; enzymatic study, PMID 16824735; pull down, PMID 22327296; two hybrid, PMID 21988832; unspecified method, PMID 16007099
- MAPK10 physically interacts with RARA (physical interaction). gst pull down, PMID 10383391
- Phosphorylation of MCL1 by MAPK10 (phosphorylation; MAPK10 as enzyme, MCL1 as enzyme target). in-gel kinase assay, kidney cell line, PMID 17670986
- Phosphorylation of MAPK10 by MAPK10 (phosphorylation; MAPK10 as enzyme, MAPK10 as enzyme target). in-gel kinase assay, PMID 16007099
- Phosphorylation of MAPK10 by MAP2K4 (phosphorylation; MAP2K4 as enzyme, MAPK10 as enzyme target). in-gel kinase assay, PMID 10715136
- Phosphorylation of ELK1 by MAPK10 (phosphorylation; MAPK10 as enzyme, ELK1 as enzyme target). in-gel kinase assay, ovary cell line, PMID 8654373
- Phosphorylation of DIABLO by MAPK10 (phosphorylation; MAPK10 as enzyme, DIABLO as enzyme target). in-gel kinase assay, PMID 17686459
- Phosphorylation of ZNF239 by MAPK10 (phosphorylation reaction; MAPK10 as enzyme, ZNF239 as enzyme target). in-gel kinase assay, PMID 19490114
- Phosphorylation of ATF2 by MAPK10 (phosphorylation; MAPK10 as enzyme, ATF2 as enzyme target). in-gel kinase assay, ovary cell line, PMID 8654373
- Phosphorylation of MYT1 by MAPK10 (phosphorylation reaction; MAPK10 as enzyme, MYT1 as enzyme target). in-gel kinase assay, PMID 19204086
- Phosphorylation of JUN by MAPK10 (phosphorylation; MAPK10 as enzyme, JUN as enzyme target). in-gel kinase assay, ovary cell line, PMID 8654373; protein kinase assay, PMID 19527717